# Tudor domain containing
Organism: Homo sapiens
Source: HGNC, mainclass

Members (36):
- AKAP1, ALG13, KDM4A, KDM4B, KDM4C, LBR, MTF2, PHF1, PHF19, PHF20, PHF20L1, RNF17, SETDB1, SGF29, SMN1, SMNDC1, SND1, SPIN1, SPIN2A, SPIN2B, SPIN3, SPIN4, STK31, TDRD1, TDRD10, TDRD12, TDRD15, TDRD3, TDRD5, TDRD6, TDRD7, TDRD9, TDRKH, TP53BP1, UHRF1, UHRF2